Pathway: pyridoxal 5'-phosphate biosynthesis
Organism: Chloroflexus aurantiacus (strain ATCC 29364 / DSM 637 / Y-400-fl)

Class: Cofactor biosynthesis

Member: Pyridoxal 5'-phosphate synthase subunit PdxS, gene pdxS (Chy400_2403), UniProt B9LIK3, EC 4.3.3.6
  aldehydo-D-ribose 5-phosphate + D-glyceraldehyde 3-phosphate + L-glutamine = pyridoxal 5'-phosphate + L-glutamate + phosphate + 3 H2O + H(+) [RHEA:31507]
  Function: Catalyzes the formation of pyridoxal 5'-phosphate from ribose 5-phosphate (RBP), glyceraldehyde 3-phosphate (G3P) and ammonia. The ammonia is provided by the PdxT subunit. Can also use ribulose 5-phosphate and dihydroxyacetone phosphate as substrates, resulting from enzyme-catalyzed isomerization of RBP and G3P, respectively.
  Evidence for the pathway: by sequence model
Member: Pyridoxal 5'-phosphate synthase subunit PdxT, gene pdxT (Chy400_2404), UniProt B9LIK4, EC 4.3.3.6, 3.5.1.2
  aldehydo-D-ribose 5-phosphate + D-glyceraldehyde 3-phosphate + L-glutamine = pyridoxal 5'-phosphate + L-glutamate + phosphate + 3 H2O + H(+) [RHEA:31507]
  L-glutamine + H2O = L-glutamate + NH4(+) [RHEA:15889]
  Function: Catalyzes the hydrolysis of glutamine to glutamate and ammonia as part of the biosynthesis of pyridoxal 5'-phosphate. The resulting ammonia molecule is channeled to the active site of PdxS.
  Evidence for the pathway: by sequence model
